Curated chemical-gene interactions, Comparative Toxicogenomics Database (part 1 of 6)
Organism: Mus musculus

The compound affects the expression of mRNA:
- Abtb3, Acaa1b, Ackr1, Ackr4, Aco2, Acod1, Acox2, Acoxl, Acp3, Acp5, Actb, Actg2, Actn2, Adam8, Adap2, Adcy8, Adcyap1r1, Adgre1, Adgre4, Adgrl3, Adgrl4, Adh7, Adhfe1, Adm, Adora1, Adora2b, Adrb3, Aff3, Afp, Agr2, Agrp, Ahrr, Ahsp, Aif1, Akap5, Akap6, Akr1b8, Akr1c19, Alas2, Aldh2, Aldh3a1, Alox12, Alpk2, Alpl, Amhr2, Amz1, Ang5, Anpep, Anxa9, Aoah, Aoc3, Apobec1, Apobr, Apol9a, Aqp4, Ar, Areg, Arg1, Arg2, Arhgap15, Arhgap20, Arl4d, Arnt2, Art1, Artn, Asf1b, Aspm, Ass1, Atf3, Atp11a, Atp13a4, Atp1a2, Atp1b2, Atp6v0a1, Atp6v0d2, Aurka, Aurkb, Avpr1a, Csrnp1, B3gnt3, B3gnt8, Bach2, Basp1, Batf, Bcan, Bcl11a, Bcl2a1a, Bcl3, Bex1, Bex2, Bex4, Bhlhe40, Birc3, Birc5, Blnk, Bmal1, Bmp6, Bpifa1, Bpifb1, Bst1, C1qa, C1qb, C1qc, C1ra, C1s1, C2cd4b, C3ar1, C4b, C80142, Cacnb3, Calca, Calhm6, Camk2b, Cant1, Cap2, Capg, Ca13, Ca3, Casp3, Casp4, Cbfa2t3, Cblc, Ccdc122, Ccdc88b, Ccl11, Ccl12, Ccl17, Ccl19, Ccl2, Ccl20, Ccl22, Ccl28, Ccl3, Ccl4, Ccl5, Ccl6, Ccl7, Ccl8, Ccl9, Ccn4, Ccna2, Ccnb1, Ccnb2, Ccnd3, Ccr1, Ccr5, Cd109, Cd14, Cd177, Cd19 (PMID 20133372)
- Cd200r1, Cd207, Cd209g, Cd274, Cd276, Cd300a, Cd300c2, Cd300lb, Cd300lf, Cd300lg, Cd33, Cd44, Cd5, Cd68, Cd72, Cd79a, Cd83, Cd84, Cd86, Cdc6, Cdca3, Cdca5, Cdca8, Cdh13, Cdh16, Cdh2, Cdhr4, Cdk1, Cdkn1a, Ceacam10, Cebpb, Celf2, Cemip2, Cenpf, Cenpk, Cep55, Ces1g, Ces1f, Cfb, Cfi, Cfp, Cftr, Cggbp1, Ch25h, Chad, Chd9, Chi3l1, Chil4, Chl1, Chrdl1, Chrna7, Cidea, Cidec, Ciita, Ckap2, Ckap2l, Ckmt2, Cks1b, Clca2, Clcn5, Cldn1, Cldn8, Clec1b, Clec3b, Clec4a2, Clec4d, Clec4e, Clec4g, Clec4n, Clec5a, Clec7a, Clip4, Clu, Cma1, Cmya5, Cnn1, Cntn1, Col12a1, Col4a6, Colgalt2, Coq8a, Coro6, Cotl1, Cox7a1, Cox8b, Cp, Cpt1b, Cpxm1, Crispld2, Crlf1, Csf1, Csf1r, Csf2, Csf2ra, Csf2rb, Csf2rb2, Csf3r, Csprs, Cst8, Cstb, Ctla2b, Ctsb, Ctsc, Ctsd, Ctse, Ctsk, Ctss, Ctsz, Cx3cr1, Cxadr, Cxcl10, Cxcl11, Cxcl12, Cxcl13, Cxcl16, Cxcl17, Cxcl2, Cxcl3, Cxcl5, Cxcl9, Cyba, Cybb, Cyp1b1, Cyp26b1, Cyp2a5, Cyp7b1, Cytl1, D3Ertd751e, Dapp1, Dbp, Dclk1, Dcstamp, Ddx60, Dedd2, Dgat2, Dgkg, Dhcr24, Dhrs7c, Dhx58, Dio2, Dip2c, Disp2, Dleu2, Dmbt1, Dnajc1, Dnase1l3, Dpp4, Dpp7, Dscc1, Dusp8 (PMID 20133372)
- Dyrk1a, Dzip1, E2f7, Ear1, Ebf1, Ebi3, Ecm2, Ect2, Ednrb, Eef1a2, Efhd1, Efhd2, Efnb1, Efnb2, Egr3, Ehd1, Ehf, Elf3, Elovl7, Endou, Eno3, Enpp3, Entpd7, Epb41l3, Epb41l5, Ephx2, Epsti1, Erbin, Erc2, Esco2, Evi2a, Eya4, F10, F13a1, F7, Fabp1, Fabp3, Fabp5, Fabp7, Fam107a, Fam13a, Fam167b, Fam171b, Fam20c, Fam3d, Fat3, Fbln2, Fbxl13, Fbxo39, Fcer1g, Fcer2a, Fcgr1, Fcgr2b, Fcgr3, Fcmr, Fcrl2, Fcrla, Fetub, Fgd2, Fgf13, Fgfr4, Fgg, Fgl1, Fhdc1, Fhod3, Fignl1, Fkbp5, Flnc, Fmo5, Fndc4, Fnip1, Foxf1, Frk, Frrs1, Fscn1, Fxyd4, Gabra3, Galc, Galnt15, Galnt6, Gap43, Gas2l3, Gas7, Gata2, Gatm, Gbf1, Gch1, Gclm, Gdf10, Gdf15, Ggt1, Gimap5, Gins1, Gja1, Gjb2, Gla, Glb1l2, Glipr1, Glycam1, Gna13, Gnb1, Golt1b, Gosr2, Gp1bb, Gp2, Gpc3, Gpd1, Gpnmb, Gpr137b, Gpr176, Gpr34, Gpx2, Greb1, Gria1, Grn, Gsap, Gsn, Gsr, Gsta2, Gstt1, Gucy1a1, Gypa, Gzma, Gzmb, H2-Aa, H2ac23, H2-T13, H2-DMb1, H2-K1, H2-Q8, Hal, Hamp, Has3, Havcr2, Hba-a1, Hcar2, Hecw2, Hells, Hepacam, Hexa, Hipk3, Hk3, Hlf, Hmcn1, Hmgcs2, Hmmr, Hmox1, Hpcal4, Hpgd, Hpgds (PMID 20133372)
- Hpx, Hrc, Hsd11b2, Hspa1a, Hspa1b, Hspb7, Hvcn1, Hykk, Icos, Ifi202b, Ifi203, Ifi204, Ifi205, Ifi27, Ifi44, Ifit1, Ifitm1, Ifitm6, Igf1, Igf2r, Igfbp3, Igfbp6, Ighg, Ighg1, Ighm, Ighv6-3, Igh-VJ558, Igk, Igk-V1, Igkv1-117, Igkv1-135, Igkv15-103, Igkv4-72, Igkv4-86, Igkv6-14, Iglv1, Igsf6, Igsf8, Igtp, Iigp1, Ikbke, Ikbkg, Il12b, Il1b, Il1r2, Il1rl1, Il1rn, Il34, Il36g, Il4i1, Il4ra, Il6, Il7r, Inhba, Ip6k1, Irf5, Irf7, Irf8, Irs2, Ism1, Itga7, Itgae, Itgam, Itgax, Itih1, Itih4, Itih5, Itln1, Ivns1abp, Jchain, Kcnd3, Kcnj10, Kcnk1, Kcnk5, Kctd14, Kif11, Kif20a, Kif22, Kif23, Kif2c, Klf12, Klf15, Klf4, Klf9, Klhdc8a, Klk10, Klk11, Klra16, Klra3, Klra7, Klrb1b, Klrd1, Kpna4, Krt85, Krtap17-1, Kynu, Lair1, Lama1, Lama4, Laptm5, Lbp, Lcn2, Ldb2, Ldb3, Lemd1, Lgals2, Lgals3, Lgals3bp, Lgi2, Lgmn, Lhfpl2, Lilrb4a, Neurl3, Lipa, Liph, Litaf, Lmod2, Lonrf3, Lox, Lpcat2, Lpxn, Lrat, Lrg1, Lrp12, Lrrc26, Lrtm2, Ltf, Ly6i, Ly75, Ly86, Ly9, Ly96, Lypd6b, Mab21l3, Maf, Mafb, Maff, Mal, Malt1, Map3k13, Map3k6, Map4k2, Map4k5, Mapk10, Mapk13, Mapk8, Mapkapk3, Mapt, Marcksl1, Marco (PMID 20133372)
- Mat1a, Mb, Mbd1, Mbnl1, Mcm5, Mcoln2, Mcoln3, Mdk, Med14, Meg3, Melk, Metrnl, Mgl2, Mia, Micall2, Mki67, Mlph, Mmp13, Mmp14, Mmp19, Mmp2, Mmp8, Morf4l1, Mpp3, Mpzl2, Mrap2, Mreg, Ms4a1, Ms4a4c, Ms4a6c, Ms4a6d, Ms4a7, Msr1, Mt1, Mt2, Mthfd2, Muc16, Muc4, Mx1, Mxd1, Mybpc2, Mybphl, Myh6, Myh7, Myl1, Myl7, Mylk3, Myo1f, Myo5a, Myo9a, Myocd, Myom1, Myom2, Myoz2, Mypn, Nabp1, Naglu, Naip2, Nav2, Ncapg, Ncapg2, Ncf1, Ncf4, Nck1, Nckap5, Ncr1, Ndrg1, Ndufab1, Nectin3, Nedd4l, Nek6, Nf1, Nfam1, Nfe2l2, Nfia, Nfic, Nfil3, Nfkbid, Nfkbie, Nfkbiz, Ngp, Nkg7, Nnat, Nova2, Noxo1, Npl, Nppa, Npr3, Nptx1, Npy, Nr1d1, Nr1d2, Nr4a1, Nrcam, Nrgn, Nrn1, Ntrk2, Nusap1, Oas1g, Oas2, Oasl1, Oasl2, Obscn, Olfm4, Olr1, Omd, Orm1, Orm2, Osm, P2rx5, P2rx7, P2ry12, P2ry14, P2ry6, Padi4, Parvg, Pax5, Pbk, Pbx1, Pcdh12, Pcdh7, Pcdha11, Pcdha4, Pck1, Pclo, Pde4dip, Pde5a, Pdgfra, Pdk4, Pdlim5, Pebp1, Per1, Per3, Pf4, Pgam2, Pgf, Ptgfr, Pglyrp1, Phex, Phgdh, Pi4k2b, Piezo2, Pign, Pigr, Pik3r5, Pilra, Pim1, Pira1, Pira11, Pira6, Pisd-ps3 (PMID 20133372)
- Pitpnm2, Pkib, Pknox2, Pla1a, Pla2g2d, Pla2g4f, Pla2g7, Plaur, Plbd1, Plcb1, Plcb4, Plcg1, Plch1, Plcxd1, Pld3, Plek, Plekha2, Plekha6, Plin4, Plin5, Pln, Plxna2, Popdc2, Ppbp, Ppp1cb, Ppp1r1b, Prc1, Prdx6, Prf1, Prkab1, Prkag3, Prkg2, Prmt8, Proz, Prpf39, Prune2, Psat1, Psmc3ip, Psrc1, Pstpip2, Ptgir, Ptgs2, Ptpn14, Ptprg, Pttg1, Pwwp3b, Pycard, Pygm, Rab15, Rab2a, Rab27a, Rab32, Rab3c, Rab3il1, Rab40c, Racgap1, Rad51, Raet1a, Ramp3, Rap2b, Rapgef3, Rasl11a, Rassf10, Rassf6, Rbm20, Rbp7, Reg3g, Relb, Retnla, Rexo1, Rgl1, Rgs1, Rgs16, Rgs18, Rgs5, Rhobtb1, Rhou, Rilpl2, Rnase2a, Rnf128, Rnf180, Rorc, Rpl27a, Rpl7l1, Rprd2, Rrad, Rrm2, Rsad1, Rsad2, Runx1t1, Ryr2, Ryr3, S100a8, S100a9, S1pr5, Saa1, Saa2, Saa3, Saa4, Samd12, Scd1, Scgb3a1, Scn3a, Scube2, Sdccag8, Sectm1a, Selp, Sema4d, Sema5a, Sema7a, Septin3, Serpina1b, Serpina3m, Serpina3n, Serpinb2, Serpind1, Sfrp1, Sfrp2, Sgcg, Sh2b2, Sh3bp2, Sh3pxd2b, Sh3rf1, Shcbp1, Shisa2, Sik3, Sirpa, Sirpb1a, Slamf8, Slamf9, Slc11a1, Slc12a5, Slc13a2, Slc13a3, Slc15a3, Slc16a3, Slc16a6, Slc1a2, Slc26a4, Slc27a1, Slc29a3, Slc2a3, Slc37a2, Slc38a5, Slc39a2, Slc39a4, Slc40a1, Slc47a1, Slc4a1, Slc5a1 (PMID 20133372)
- Slc5a12, Slc6a15, Slc6a20a, Slc6a4, Slc6a6, Slc7a10, Slc7a11, Slc7a2, Slc7a5, Slc7a7, Slc7a8, Slfn2, Slfn4, Slfn8, Slpi, Smpx, Snca, Socs3, Sod2, Sorcs2, Sowahb, Sox11, Sox13, Sox5, Sox6, Sp5, Spc25, Spdl1, Specc1l, Spi1, Spink5, Spp1, Srl, Srpk3, Srxn1, Ssr1, Sstr4, St3gal6, St6galnac5, Stab2, Steap4, Stfa2l1, Stk25, Sult1d1, Susd2, Syn2, Syngr1, Synm, Tacc2, Tacstd2, Tbc1d2, Tbx20, Tbx21, Tbxas1, Tc2n, Tcap, Tef, Tek, Tex11, Tfec, Tfrc, Tgfbr1, Tgfbr3, Tgm1, Thbs1, Thra, Thsd4, Tifa, Tifab, Timp1, Timp4, Tjp3, Tk1, Tle6, Tln2, Tlr13, Tlr2, Tlr7, Tlr8, Tm4sf5, Tmc5, Tmed7, Tmeff2, Tmem106a, Tmem181a, Tmem182, Tmem37, Tmem59l, Tmem71, Tmem86a, Tmem88, Tmprss4, Tmsb15l, Tmtc2, Tnf, Tnfaip2, Tnfrsf9, Tnfsf12, Tnfsf13, Tnfsf9, Tnn, Tnnc1, Tnnt2, Tnrc18, Top2a, Top2b, Tpcn2, Tpx2, Trarg1, Trdn, Trem1, Trem2, Treml4, Trim30d, Trim63, Trip11, Trip13, Tsc22d3, Tspan1, Tspan11, Tspan18, Ttn, Ttyh2, Tubb1, Tubb4a, Txlnb, Txnrd1, Tyrobp, Ubash3b, Ubd, Ube2c, Uhrf1, Unc5b, Upk3b, Usp7, Uts2r, Vgll3, Vldlr, Vnn1, Vnn3, Vsig4, Vwa5a, Wee1, Xcr1, Xirp1, Yipf4, Zbp1, Zbtb16, Zbtb7a, Zc3h12a (PMID 20133372)
- Zfhx4, Zfp385a, Zfp385b, Zfp868, Zfpm2, Zmynd15, Zranb3, Zwilch (PMID 20133372)
- Bmp2, Fgf5, Gata4, Mef2c, Myl4, Nanog, Nkx2-5, Smad4 (PMID 27237783)
- Ahr, Hsp90aa1 (PMID 27589885)
- Ccn2 (PMID 22761892)

The compound results in decreased expression of mRNA:
- Acta1, Acta2, Actb, Actn4, Actr3, Adamtsl2, Adra1b, Afap1l2, Anxa2, Anxa5, Aoc3, Arf6, Arpc3, Arsa, Asap2, Atp8b1, Basp1, Bcl2, Bmal1, Bst2, Btg2, Btk, C3, Cald1, Cavin3, Ccn3, Cd44, Cd74, Cd93, Cdc42ep1, Cdk1, Cdkn1a, Chrnb1, Ckap4, Clock, Cnn2, Col1a2, Col4a1, Col4a2, Col5a1, Col5a2, Col6a1, Col6a2, Col6a3, Comt, Ctnnbip1, Ctss, Cytip, Ddx3x, Dysf, Efhd1, Efr3b, Egln3, Egr1, Egr2, Eif4a3, Eif4g3, Elk3, Enah, Errfi1, Esam, Evl, F2r, Fat1, Fbn1, Fgl2, Flna, Flnc, Fos, Fosl2, Foxs1, Fstl1, Gas2l3, Hcls1, Hes1, HLA-A, HLA-DQB1, Ifi204, Ifrd1, Ift122, Iqgap1, Irf8, Irs1, Itga6, Itih5, Kdr, Klf4, Larp4, Lasp1, Lbp, Lgals3, Lgals3bp, Litaf, Lmcd1, Lmna, Loxl1, Loxl2, Lpp, Lrp1, Lrrfip1, Ly6e, Marcks, Marcksl1, Mcam, Mcm2, Meox1, Mgll, Micall2, Mmp13, Mmp14, Msn, Myd88, Myh10, Myh9, Nav1, Nedd9, Nin, Nlrp3, Nme1, Nrp2, Nuak1, P2ry2, Pak2, Pappa, Parva, Pde2a, Pdgfb, Pdlim2, Pdzrn4, Phc2, Phf11d, Picalm, Pik3r6, Plat, Plpp3, Pls3, Plxnd1, Pmp22, Plpp1, Ppic, Prkd2, Prnd, Ptpn2, Ptpre, Ptx3, Rab31, Ranbp1, Rapgef3, Rbp7, Rcan1 (PMID 28111298)
- Rcc2, Relb, Rflnb, Rgs2, Rhoc, Rhoj, Rigi, Rnd1, Rras2, S100a6, Scarf2, Sec61a1, Sema3f, Sema4c, Septin11, Septin4, Serpinh1, Sgk1, Sh3pxd2b, Shtn1, Siah2, Ski, Slc4a2, Slc7a1, Snx10, Sparc, Spata13, Spon2, Sptan1, Srf, Sri, Stap2, Stat1, Stat3, Sulf2, Tagln2, Tagln3, Tcf4, Tesk1, Thbs1, Timp1, Tlr4, Tnfaip1, Tnfaip6, Tnfrsf12a, Tnfrsf1a, Tpst2, Tubb2a, Unc119b, Vasp, Vcan, Vtn, Xirp1, Zfp36, Zkscan3, Zyx (PMID 28111298)
- Adam8, Add2, Adipor2, Ankra2, Arg1, Bfsp2, Bmf, C1qc, Cacng7, Capg, Ccl11, Ccl24, Ccl8, Cd99l2, Cep131, Cep68, Chad, Chia1, Chil3, Chil4, Coasy, Cog1, Cox10, Cox5b, Cox8b, Csf1, Csf2rb, Cwf19l1, Cxcl10, Dennd6b, Des, F8a, Fcsk, Fgf14, Grk3, H1f8, H2-Ab1, H2-D1, H2-Eb1, Hipk2, Hnrnpu, IFI27L2, Igh-V3609N, Ihh, Il10, Il13, Il4, Il6, Itgax, Kcnn2, Kdm4b, Kif1c, Kifc2, Klk13, Krt28, Lrp3, Magi1, Mak, Marchf9, Mcpt9, MRCL3, MT2A, Muc13, Noct, Nrip2, Pnmt, Pthlh, Rasgrf2, Rbck1, Reg3g, Sbno2, Scgb3a1, Serpina10, Sf1, Sirpa, Slamf8, Slamf9, Slc9a8, Slpi, Smyd1, SPRR2A, Tcf7l2, Tgfbi, Tnf, Tspan31, Ubash3b, Wdr87, Zbtb3, Zfp787 (PMID 18087596)
- Adamts1, Adamts9, Ankrd23, Bcar1, Bpnt1, Ccl9, Ccnd1, Cd55, Col1a1, Col5a3, Cx3cl1, Dnaja1, Dpt, Dusp6, Ell2, Epha2, Fscn1, Fyn, Hey1, Hspa5, Hsph1, Icam2, Id3, Inhbb, Itgb6, Kras, Lamb1, Matn2, Mir455, Mmp3, Mthfd1, Npas2, Nr4a1, Nup62, P4ha1, Pdlim5, Ppp1r3c, Prkca, Pvr, Skil, Smad7, Srsf3, Tnfaip2, Tpm4, Trpc3, Vcl, Vegfa, Vwa1, Wt1, Xbp1 (PMID 31705857)
- Acap1, Alas2, Atp2b4, Cacnb3, Ccr5, Ccr7, Ciita, Cirbp, Clcf1, Cldn1, Coro6, Dnah11, Dusp1, Fabp1, Fgf1, H2-Aa, Hba-a1, Hba-a2, Hbb-b1, Hbb-b2, Hr, Itgad, Kcna3, Leng8, Mir5107, Nfil3, Nlrp1b, Nlrp1c-ps, Pdk4, Ppp4r1l-ps, S100a4, Samd9l, SIGLEC5, Slfn4, Srrm2, Stard9, Trim25, Trp53i11, Uvssa, Vash1, Vasn, Zfp871, Zfp512b (PMID 30659203)
- Actc1, Aldh1a3, Apod, Atad2, B3galt2, Bach1, Ccbe1, Cenpe, Cep250, Cpsf6, Cycs, Dcaf7, H3c2, Hdac2, Kcnj11, Lipg, Mau2, Med13, Msi2, Pan3, Pla2g6, Rap2b, Rc3h2, Rnf168, Sema5a, Snrnp70, Spdl1, Spdya, Trpm1, Tulp4 (PMID 19969065)
- Aifm2, Aip, Bbc3, Bid, Cpt2, Dnajc19, Fis1, Mipep, Msto1, Slc25a1, Slc25a14, Slc25a15, Slc25a16, Slc25a17, Slc25a19, Slc25a20, Slc25a23, Slc25a27, Tafazzin, Timm10b, Timm17b, Timm22, Tspo, Ucp2 (PMID 27255386)
- Bst1, Casp7, Cct4, Cct6a, Cct8, Cd27, Cdc25b, Ctsb, Elf1, Fgfr1, Hspb1, Ier2, Prtn3, Serpina1b, Serpine1, Sod2, Tcp1, Tst, Ugt1a1, Ugt1a6a (PMID 15289447)
- Ankfn1, Ccdc80, Cdk14, Crmp1, Igf2bp1, Lpo, Or52e2, Rag1, Speer8-ps1 (PMID 25680692)
- Dcdc2a, Fmo5, Mir1224, Mir151, Mir30c-2, Mir339, Mir574 (PMID 38245882)
- Erg, Ets1, Foxa1, Foxc1, Foxf1, Foxn2, Foxp2 (PMID 30414959)
- Esrrg, Mir155, Mir1b, Mir3065, Mir379 (PMID 29377183)
- Ankrd1, Cdc6, Nanos1, Nr2e1 (PMID 17494027)
- Col3a1, Dcn, Thy1 (PMID 22761892)
- Cdh1, Tjp1 (PMID 26191140)
- Hmox1, Nqo1 (PMID 24633890)
- Abca8a (PMID 33440193)
- Foxa2 (PMID 27237783)
- Fto (PMID 33660100)
- Mir150 (PMID 29205062)
- Prm2 (PMID 27589885)
- Tgfb1 (PMID 32726580)
- Xpo1 (PMID 32890605)

The compound results in increased expression of mRNA:
- Abcb1b, Abcd2, Abtb3, Ackr3, Actr3b, Adh1, Aldob, AMY2A, Angptl2, Angptl7, Ankrd1, Aox1, Atm, Atp2c1, Atp8a1, Atxn1, Bbs2, Bbs4, Bcl11b, Bcl2l11, Bdnf, Bmp4, Camk2a, Ca14, Ccbe1, Ccl11, Cd200, Cdc42bpg, Cep43, Chga, Cngb3, Cpeb1, Cpeb3, Cth, Deptor, Dhodh, Dsg2, Efemp1, Efnb3, Egf, Eif4ebp1, F3, Fgf7, Flcn, Fmo2, Gabra1, Gkn3, Gnai1, Gnmt, Gnptab, Gorasp1, Gpcpd1, Gsta3, Hdac4, Herpud1, Hikeshi, Hlf, Hook2, Idh1, Ier3, Ift140, Il10rb, Il15, Il33, Inmt, Intu, Jak1, Kcnk2, Kif21a, Klkb1, Lama5, Lcn2, Lmod3, Lpar3, Lrig1, Lrrc17, Lrrc20, Ltc4s, Lum, Map10, Map3k5, Meox2, Mid1ip1, Mov10l1, Mta1, Mthfd1l, Mtmr14, Nampt, Npc1, Nqo2, Nr1d2, Oma1, Pdcd4, Pde7a, Pex12, Pfn2, Pik3ip1, Ppp2r3a, Ptprd, Rbfox1, Reck, Rev1, Ric8a, Rit1, Rmst, Rora, Scnn1a, Selenbp1, Shld1, Sirpa, Slc25a33, Slc2a1, Slc46a3, Snca, Sncg, Stmn2, Stum, Stx17, Sult1a1, Tbc1d24, Tcap, Tgfbr3, Tom1l1, Trim63, Trpm7, Twnk, Vcam1, Wee1, Zfyve21 (PMID 28111298)
- A2ml1, Abcc1, Acod1, Adgrg1, Ager, Akr1b8, Aldh1a1, Aldh2, Blvrb, Calr, Cbr2, Ccl3, Ccl9, Cd63, Cd81, Cd93, Chordc1, Clec4d, Clec4e, Creld2, Ctsk, Cxcl3, Cyp2a5, Cyp2f2, Dbp, Dcpp3, Dmbt1, Dnaja1, Dnajb9, Fkbp4, Gclm, Gdf15, Gp2, Gstm1, Hsp90aa1, Hsp90ab1, Hsp90b1, Hspa1a, Hspa1b, Hspa5, Hspa8, Hspd1, Hsph1, Hyou1, Il36g, Lipf, Ltf, Manf, Marco, Mgp, Msln, Nr1d1, P4ha1, Pcx, Pdia4, Pdia6, Per2, Per3, Pglyrp1, Pla2g7, Plk2, Ptgr1, Reg3g, Sbpl, Scgb1a1, Scgb3a1, Scgb3a2, Sdf2l1, Sec14l3, Slc11a1, Slc7a11, Sqstm1, Srxn1, Stip1, Tc2n, Tef, Treml4, Txnrd1, Wfdc18, Wfdc2 (PMID 30659203)
- Abcg2, Ahr, Aldh3a2, Atg14, Bmper, Casp9, Ccdc85b, Ccrl2, Cited2, Cry1, Cyp4b1, Ddb2, Ephx1, F13a1, Fmo1, Foxo3, Fzd8, Gadd45b, Gmpr, Gstt2, Has3, Hpgd, Ifrd2, Ing1, Itgb4, Lgi3, Marchf7, Mfhas1, Mir132, Mir212, Mir2137, Mir21a, Mir221, Mir434, Mir6366, Mir6968, Mir6980, Mir7081, Mmp11, Mt1, Mt2, Mylip, Omd, Pcolce2, Pcp4l1, Pgm2l1, Prg4, Slc12a4, Slc26a11, Stc2, Tfap4, Timp3, Tnfrsf19, Vegfd (PMID 31705857)
- Ackr4, Adrb2, Calcrl, Casp8ap2, Cox15, Cyp39a1, Dmd, Dnajb6, Dpp4, Epas1, Erg, Ggps1, Gmfb, Gnaz, Gpnmb, Gpsm1, Hdgfl3, Hgf, Kif5b, Kitl, Kmt5a, Lims1, Mme, Msi2, Naip5, Nox4, Nudt12, Pik3ca, Pik3cd, Pitpnc1, Pja2, Plpp6, Ptprb, Pvt1, Rnd3, Runx1t1, Runx2, Shoc2, Tfpi, Tmem47, Trp53inp2, Ttyh2, Ube2k, Ube3a, Usp53, Zfp386, Zfp51, Zkscan1 (PMID 18087596)
- Acer2, Actn1, Anxa11, Atp6v0d2, Cd177, Cd200r4, Cep250, Clec4n, Cox4i2, Cyp1b1, D7Wsu130e, Dmpk, Dusp10, Eny2, Kdm2a, Lbh, Ldb2, Man1b1, Maz, Mical2, Mocs1, Npnt, Npr1, Nynrin, Ogt, Ptpn21, Rad23b, Retnla, Rgl1, Slc16a3, Slc39a2, Sox13, Tmem138, Tspan4, Ttyh3, Vps33a, Zbtb16 (PMID 38245882)
- Abcb1b, Apex1, Cryga, Crygb, Crygc, Crygd, Cryge, Crygf, Cyp1a1, Ddit3, Dnajc1, Ephx2, Gadd45a, Gpx3, Map2k4, Mgst1, Nfe2l2, Ogg1, Top1 (PMID 15289447)
- Alg12, Atp10d, Camsap2, Cfap57, Chchd3, F5, Gmpr2, Igf2bp1, Irs4, Kcnip4, Nrxn3, Orai1, Polk, Ptger3, Rmnd5a, Slc26a6, Slc6a4, Sstr5, Syne1 (PMID 19969065)
- Adora1, Akt1, Bad, Bak1, Casp4, Casp7, Cd27, Ei24, Ephb2, Faf1, Fas, Fos, Hmox1, Mapk14, Myc, Nthl1, Tnfaip3, Tnfsf10 (PMID 16137721)
- Ccl5, Ccr2, Cd4, Cd8a, Cxcr2, Il17a, Il18, Il1b, Il23r, Kat2b, Kmt5b, Setdb1, Tcrd (PMID 29501574)
- Ampd3, Csf3, Dppa5a, Egr3, Farsa, Gsta2, Gsta4, Procr, Ptgir, Serpinb1a (PMID 17494027)
- Mir15b, Mir1897, Mir1a-1, Mir691, Mir872 (PMID 29377183)
- Alkbh5, Mettl14, Mettl3, Mir93 (PMID 33660100)
- Ccl2, Ccl20, Cxcl2, Cxcl5 (PMID 24752502)
- Atf3, Cdkn1a, E2f4 (PMID 27589885)
- Cdx2, Nanog, T (PMID 27237783)
- Cxcl1, Mmp12, Nqo1 (PMID 20133372)
- Becn1, Map1lc3b (PMID 22003194)
- Cdh2, Vim (PMID 26191140)
- Col1a1, Eln (PMID 22761892)
- Csf2, Il6 (PMID 21636132)
- CXCL8, Hotair (PMID 31128153)
- Il17f, Trpv1 (PMID 33345606)
- Bcl2l1 (PMID 32890605)
- Ccn2 (PMID 19332661)
- Dnajc3 (PMID 24053669)
- Egr1 (PMID 22178768)
- Gclc (PMID 26452297)
- Gzmn (PMID 25680692)
- Mir19a (PMID 33811578)
- Mir21a (PMID 34524572)
- Tgfb1 (PMID 34953943)
- Tnf (PMID 28960804)

The compound results in increased expression of protein:
- Acaa2, Acat1, Akr1a1, Alb, Aldh6a1, Aldob, Ass1, Atp5f1b, Bdh2, Calb1, Calr, Ca2, Cbr1, Clybl, Dao, Echs1, Eno1, Etfa, Etfb, Gapdh, Gnpda1, Gpd1, Hgd, Mdh2, Pgk1, Trf, Vdac2 (PMID 22595367)
- Aco2, Aldh2, Anxa5, Atp5po, Cfl1, Hspa5, Ivd, Mbp, Mtpn, Nipsnap2, Pcbp1, Pgam1, Pgls, Ppib, Pura, Septin2, Sirt2, Tuba1b (PMID 24486158)
- Acox1, Actg1, Ahcy, Arg1, Atp5f1a, Bhmt, Fbp1, Glud1, Haao, Khk, Krt8, Ldhd, Ppargc1a, Prdx1, Rgn, Rmdn1, Rps12, Selenbp1 (PMID 27319396)
- Ccl2, Ccl5, Ccr2, Csf3r, Cxcl2, Cxcr2, Il17a, Il18, Il1b, Nfkbia, Nlrp10, Stat3 (PMID 29501574)
- Acsl1, Gstm1, Gstz1, Hmgcs2, Mpst, Ppia, Prdx6, Sord, Tpm3 (PMID 22609517)
- Ldb3, Mybpc2, Myod1, Nlrp3, P2rx7, Pycard (PMID 33872746)
- Acta2, Ccn2, Fn1, Nox4, Slc9a1 (PMID 29177025)
- Chrna2, Chrna3, Chrna7, Chrna9, Chrnb2 (PMID 26746805)
- Ager, Eif2ak3, Ern1, Pdia3 (PMID 30659203)
- Ahr, Bcl2l1, Nfe2l2, Sod1 (PMID 32890605)
- Bax, Col3a1, Il17f, Trpv1 (PMID 33345606)
- Aldh3a1, Pgd, Sftpd (PMID 26609137)
- Bcl2, Fas, Fasl (PMID 27589885)
- Cavin1, Cdkn1a (PMID 21705337)
- Cdh2, Vim (PMID 26191140)
- Csf2, Csf3 (PMID 21636132)
- Idi1, Lss (PMID 33440193)
- Il6, Tnf (PMID 17322371)
- Mapt, Ogg1 (PMID 21778470)
- Rela, Tgfb1 (PMID 28960804)
- Adcyap1r1 (PMID 31121239)
- Becn1 (PMID 27037187)
- Casp3 (PMID 27237783)
- Cxcl1 (PMID 28790194)
- Cxcl15 (PMID 29205062)
- Cyp1a1 (PMID 19597004)
- Egr1 (PMID 22178768)
- Ezh2 (PMID 31128153)
- Gpx2 (PMID 32726580)
- Hif3a (PMID 34953943)
- Hmox1 (PMID 26139382)
- Hspb1 (PMID 22003194)
- Il17ra (PMID 33811578)
- Map1lc3b (PMID 34524572)
- Mmp12 (PMID 33660100)
- Mmp2 (PMID 26032511)
- Mmp9 (PMID 23359665)
- Ngf (PMID 19750110)
- Pf4 (PMID 20678513)
- Relb (PMID 24752502)

The compound results in decreased expression of protein:
- Acaa2, Acadm, Acat1, Acat3, Adh1, Agxt, Agxt2, Aldh1b1, Aldh2, Aldh7a1, Aldob, Bckdhb, Cth, Dhrs4, Etfdh, Fbp1, Galm, Got1, Gsta3, Hgd, Hpd, Hspa9, Idh1, Inmt, Mthfd1, Naprt, Nipsnap1, Pcx, Prdx1, Sardh, Sdha, Timm50 (PMID 22609517)
- Actg1, Ahcy, Alb, Atp5f1a, Capza1, Cbr3, Cope, Cox5a, Cryab, Cryl1, Ech1, Eef1d, Gpx1, Hibadh, Kctd12, Khk, Ldhb, Mpst, Ndufs1, Nme1, Park7, Pdhb, Phb1, Ppp1ca, Psma6, Sod1 (PMID 22595367)
- Fah, Hsp90ab1, Prss1, Sirt1, Tkfc (PMID 27319396)
- Scgb1a1, Sftpb, Sftpc (PMID 23757602)
- Aldoc, Psmb5 (PMID 24486158)
- Bcl2, Sod2 (PMID 22003194)
- Cdh1, Tjp1 (PMID 26191140)
- Dusp2, Eln (PMID 33660100)
- Mtor, Pten (PMID 34524572)
- Apex1 (PMID 21778470)
- Chrnb1 (PMID 26746805)
- Fhit (PMID 16585223)
- Hmgcr (PMID 33440193)
- Hsd3b2 (PMID 21558439)
- Ifnar1 (PMID 18722370)
- Il10 (PMID 33345606)
- Nphs1 (PMID 29177025)
- Sftpd (PMID 22659316)
- Xpo1 (PMID 32890605)

The compound results in increased activity of protein:
- Cyp1a1, Cyp1a2, Cyp20a1, Cyp2a5, Cyp2b10, Cyp2b19, Cyp2d11, Cyp2d26, Cyp2e1, Cyp2f2, Cyp2s1, Cyp4b1, Cyp4v3 (PMID 29688711)
- Casp1 (PMID 29501574)
- Ogg1 (PMID 21778470)

The compound affects the expression of protein:
- Aldh1l1, Cps1 (PMID 22609517)
- Aldh5a1, Atp5f1a (PMID 24486158)
- Bdnf, Ntrk2 (PMID 31121239)
- Chrna4, Chrna5 (PMID 26746805)
- Col3a1 (PMID 22761892)
- Gata4 (PMID 27237783)
- Prdx1 (PMID 22595367)

The compound results in increased phosphorylation of protein:
- Fos, Fosb, Jun, Mapk7 (PMID 26191140)
- Mapk1, Mapk3 (PMID 22178768)
- Nfkbia (PMID 28960804)
- Stat3 (PMID 31128153)

The compound results in increased secretion of protein:
- Il1b, Il6, Tnf (PMID 26139382)
- Ccl3, Cxcl1 (PMID 31388674)
- CXCL8 (PMID 31128153)

The compound analog results in decreased expression of mRNA:
- Ggt1, Glul, Sms, Tk1 (PMID 26489853)

The compound affects the activity of protein:
- Cyp2f2, Cyp39a1 (PMID 29688711)
- Casp3 (PMID 26746805)

The compound results in decreased expression of:
- Pvr, Vegfa (PMID 23757602)
- Sirt1 (PMID 24633890)

The compound results in increased cleavage of protein:
- Casp1 (PMID 33872746)
- Casp3 (PMID 33345606)

The compound results in increased expression of protein modified form:
- Casp3 (PMID 27589885)
- Mapt (PMID 21778470)

The compound analog results in increased expression of protein:
- Hmox1 (PMID 26169828)
- Nlrp3 (PMID 28814068)

The compound results in decreased expression of mRNA alternative form:
- Acvrl1 (PMID 34524572)

The compound inhibits the reaction protein:
- Bcl2 (PMID 33345606)

The compound analog results in increased cleavage of protein:
- Casp1 (PMID 28814068)

The compound results in decreased activity of protein:
- Cat (PMID 26139382)

The compound results in increased oxidation of protein:
- Foxo3 (PMID 24633890)

The compound analog results in increased expression of mRNA:
- Gss (PMID 26489853)

The compound analog results in increased secretion of protein:
- Il1b (PMID 28814068)

The compound results in increased expression of protein alternative form:
- Trp63 (PMID 33811578)

The compound results in increased splicing of mRNA:
- Xbp1 (PMID 24053669)

Interactions in context:
- [AGER gene results in increased susceptibility to the compound] which results in increased expression of A2ML1 mRNA (PMID 30659203)
- [AGER gene results in increased susceptibility to the compound] which results in decreased expression of ABCC10 mRNA (PMID 30659203)
- [AGER gene results in increased susceptibility to the compound] which results in decreased expression of ACAA1B mRNA (PMID 30659203)
- [the compound co-treated with RAF protein] results in decreased expression of ACER2 mRNA (PMID 38245882)
- NFE2L2 protein affects the reaction [the compound affects the expression of ACP5 mRNA] (PMID 20133372)
- [the compound co-treated with RAF protein] results in increased expression of ACSL4 mRNA (PMID 38245882)
- [AGER gene results in increased susceptibility to the compound] which results in increased expression of ACTA2 mRNA (PMID 30659203)
- andrographolide inhibits the reaction [the compound results in increased expression of ACTA2 protein] (PMID 31128153)
- [chrysene co-treated with the compound] results in increased expression of ACTA2 protein (PMID 33345606)
- chrysene promotes the reaction [the compound results in increased expression of ACTA2 protein] (PMID 33345606)
- MIAT affects the reaction [the compound results in increased expression of ACTA2 protein] (PMID 34953943)
- [the compound co-treated with RAF protein] results in decreased expression of ACTN1 mRNA (PMID 38245882)
- NFE2L2 protein affects the reaction [the compound affects the expression of ADAM8 mRNA] (PMID 20133372)
- NFE2L2 protein promotes the reaction [the compound affects the expression of ADCYAP1R1 mRNA] (PMID 20133372)
- [AGER gene results in increased susceptibility to the compound] which results in decreased expression of ADGRG1 mRNA (PMID 30659203)
- [APOE gene mutant form affects the susceptibility to the compound] which results in increased expression of ADH7 mRNA (PMID 24096154)
- NFE2L2 protein promotes the reaction [the compound affects the expression of ADH7 mRNA] (PMID 20133372)
- [the compound co-treated with RAF protein] results in decreased expression of ADM mRNA (PMID 38245882)
- [the compound co-treated with RAF protein] results in increased expression of ADSSL1 mRNA (PMID 38245882)
- [AGER gene results in increased susceptibility to the compound] which results in increased expression of AFP mRNA (PMID 30659203)
- [the compound co-treated with RAF protein] results in increased expression of AFP mRNA (PMID 38245882)
- AGER gene mutant form inhibits the reaction [the compound results in increased expression of HSPH1 mRNA] (PMID 30659203)
- AGER gene mutant form inhibits the reaction [the compound results in increased expression of TNF mRNA] (PMID 30659203)
- AGER gene mutant form inhibits the reaction [the compound results in increased expression of TXNRD1 mRNA] (PMID 30659203)
- AGER gene mutant form results in decreased susceptibility to the compound (PMID 30659203)
- AGER gene results in increased susceptibility to the compound (PMID 30659203)
- [AGER gene results in increased susceptibility to the compound] which results in decreased expression of ATP2B4 mRNA (PMID 30659203)
- [AGER gene results in increased susceptibility to the compound] which results in decreased expression of C4B mRNA (PMID 30659203)
- [AGER gene results in increased susceptibility to the compound] which results in decreased expression of C5AR1 mRNA (PMID 30659203)
- [AGER gene results in increased susceptibility to the compound] which results in decreased expression of CLDN18 mRNA (PMID 30659203)
- [AGER gene results in increased susceptibility to the compound] which results in decreased expression of CLDN1 mRNA (PMID 30659203)
- [AGER gene results in increased susceptibility to the compound] which results in decreased expression of CLIC5 mRNA (PMID 30659203)
- [AGER gene results in increased susceptibility to the compound] which results in decreased expression of CLU mRNA (PMID 30659203)
- [AGER gene results in increased susceptibility to the compound] which results in decreased expression of CRIM1 mRNA (PMID 30659203)
- [AGER gene results in increased susceptibility to the compound] which results in decreased expression of CSPG4 mRNA (PMID 30659203)
- [AGER gene results in increased susceptibility to the compound] which results in decreased expression of CXCL14 mRNA (PMID 30659203)
- [AGER gene results in increased susceptibility to the compound] which results in decreased expression of DLEC1 mRNA (PMID 30659203)
- [AGER gene results in increased susceptibility to the compound] which results in decreased expression of EMILIN2 mRNA (PMID 30659203)
- [AGER gene results in increased susceptibility to the compound] which results in decreased expression of EMP2 mRNA (PMID 30659203)
- [AGER gene results in increased susceptibility to the compound] which results in decreased expression of EPCAM mRNA (PMID 30659203)
- [AGER gene results in increased susceptibility to the compound] which results in decreased expression of EPHA2 mRNA (PMID 30659203)
- [AGER gene results in increased susceptibility to the compound] which results in decreased expression of FABP5 mRNA (PMID 30659203)
- [AGER gene results in increased susceptibility to the compound] which results in decreased expression of GABBR1 mRNA (PMID 30659203)

Compound: Tobacco Smoke Pollution (MeSH D014028)
